Candidate Homo sapiens genes, from OCR of the figure and alias matching: EBF1, SERPINH1, LIM2, CES3, FGFR4, GABRB1, TSPAN8, MDH1, PSMA4, CYB5A, APC, IGFBP6, LCT, ACO2, S100A4, ALAD, EIF2AK1, MT3, SOD2, TIMP1, GNRH1, PRDX6, GP1BB, RAMP2, ACAA2, LCN2, S100A9

Caption: STRING analysis of pathway enrichment and interaction in the altered mRNA in rat ARDS. Eight mRNAs, Lct, Mdh1, Akr1b1, Alad, Ces3, Aco2, Prdx6, and Acaa2 were involved in the metabolic pathways (pink color). Eleven interactions were observed in the protein products of altered mRNAs (connected node).
Paper: MicroRNA and mRNA expression profiling in rat acute respiratory distress syndrome. Chaoqun Huang, et al. BMC Med Genomics. 2014;7:46-46. PMC4128536, Figure 4
Pathway figure: STRING analysis of pathway enrichment and interaction in the altered mRNA in rat ARDS
